RHEA:45136: 2,5-diamino-6-(5-phospho-D-ribosylamino)pyrimidin-4(3H)-one isomerase/dehydratase

Enzyme classification: EC 4.2.1.160, 2,5-diamino-6-(5-phospho-D-ribosylamino)pyrimidin-4(3H)-one isomerase/dehydratase
Equation: 2,5-diamino-6-(1-D-ribosylamino)pyrimidin-4(3H)-one 5'-phosphate = 7,8-dihydroneopterin 3'-phosphate + H2O
Left side:
- 2,5-diamino-6-(1-D-ribosylamino)pyrimidin-4(3H)-one 5'-phosphate [2,5-diamino-6-(1-D-ribosylamino)pyrimidin-4(3H)-one 5'-phosphate(2−)]: CHEBI:59545; formula C9H14N5O8P, charge -2; SMILES Nc1nc(N[C@@H]2O[C@H](COP(=O)([O-])[O-])[C@@H](O)[C@H]2O)c(N)c(=O)[nH]1
Right side:
- 7,8-dihydroneopterin 3'-phosphate [7,8-dihydroneopterin 3'-phosphate(2−)]: CHEBI:58762; formula C9H12N5O7P, charge -2; SMILES Nc1nc2c(c(=O)[nH]1)N=C([C@H](O)[C@H](O)COP(=O)([O-])[O-])CN2
- H2O [water]: CHEBI:15377; formula H2O, charge 0; SMILES O
Reaction SMILES (left to right): NC1=NC(N[C@@H]2O[C@H](COP(=O)([O-])[O-])[C@@H](O)[C@H]2O)=C(N)C(=O)N1>>NC1=NC2=C(N=C([C@H](O)[C@H](O)COP(=O)([O-])[O-])CN2)C(=O)N1.[H]O[H]
Status: approved, chemically balanced.
Cross-references: MetaCyc RXN-15730; KEGG R11072

Literature: PMID:25006229
